CellML model, repository biosimulations/biosimulations-physiome: Nucleocytoplasmic oscillations of the yeast transcription factor Msn2: evidence for periodic PKA activation

This is an import for the model "garmendiatorres_2007_1.1model.cellml". It is used to define a reoccuring structure within the model and may be used for multiple equations in the model. This file is known to run only in OpenCell in conjunction with the base file.

Component interface
  M = A + B